UMP biosynthesis via de novo pathway in Acidiphilium cryptum (strain JF-5)

Class: Pyrimidine metabolism

Sub-pathway: (S)-dihydroorotate from bicarbonate
Step 2 of 3: Aspartate carbamoyltransferase catalytic subunit, gene pyrB (Acry_0733), UniProt A5FWH1, EC 2.1.3.2
  carbamoyl phosphate + L-aspartate = N-carbamoyl-L-aspartate + phosphate + H(+) [RHEA:20013]
  Function: Catalyzes the condensation of carbamoyl phosphate and aspartate to form carbamoyl aspartate and inorganic phosphate, the committed step in the de novo pyrimidine nucleotide biosynthesis pathway.
  Evidence for the pathway: by sequence model
